A KEGG ortholog group

[Pathways]
  Human cytomegalovirus infection (map05163)

[Networks]
  Human cytomegalovirus (HCMV) (nt06167)
  HCMV US3/10 to antigen processing and presentation by MHC class I molecules (N00419)

[Functional classification]
  KEGG Orthology (KO) > Brite Hierarchies > Viral protein families > Viral proteins
  Viral proteins > dsDNA viruses > Human cytomegalovirus (Human herpesvirus 5)

The ortholog described above: HCMV unique short US10 glycoprotein
KEGG ortholog K21051
Symbol: US10

[References]
  Furman MH et al. The human cytomegalovirus US10 gene product delays trafficking of major histocompatibility complex class I molecules. J Virol 76:11753-6 (2002) doi:10.1128/JVI.76.22.11753-11756.2002
  Park B et al. The HCMV membrane glycoprotein US10 selectively targets HLA-G for degradation. J Exp Med 207:2033-41 (2010) doi:10.1084/jem.20091793
